microRNA: hsa-miR-339-3p
Species: Homo sapiens
Database: DIANA-TarBase

Experimentally supported targets (38):
MICAL2, ZBTB10, RTL10, HTR2C, ARHGAP17, ZFP91, ALG3, DDX6, THOC5, TLN1, SAMD1, XAB2, PABPC1, UVSSA, ZCCHC3, LRRFIP1, IPO9, MOCOS, ZNF317, CSNK1A1, RPS5, USP25, FBN2, CCN1, EHD2,
ZFP36, DDX3X, NR3C1, TUBB6, H4C2, NUFIP2, NEDD8, TUBB2A, EIF5A2, SEMA7A, ATP5F1B, PTPN1, YAP1
